Organism: Drosophila melanogaster

Steps (the source gives no order):

Reaction 1: VANG, IN, FY, and FRTZ colocalise at the plasma membrane
In the wing, Van Gogh (VANG) aka Strabismus (Stbm), Inturned (IN), Fuzzy (FY), and Fritz (FRTZ) all colocalise to the proximal side of the plasma membrane.
Reaction: FRTZ [cytosol] + IN [plasma membrane] + PK:VANG:STAN dimer:FZ:DSH:DGO [plasma membrane] + FY [plasma membrane] → FRTZ [cytosol] + IN [plasma membrane] + PK:VANG:STAN dimer:FZ:DSH:DGO [plasma membrane] + FY [plasma membrane]
Where:
  PK:VANG:STAN dimer:FZ:DSH:DGO = complex of VANG, DSH, STAN dimer, FZ, PK, DGO
  STAN dimer = complex of 2 STAN
References, PMID: 15556868, 18701542
Follows, from another pathway: DGO binds to DSH

Reaction 2: MWH binds to RHO1:GTP and is activated
In the wing, autoinhibited multiple wing hairs (MWH) protein via its GTPase binding domain (GBD) binds to activated RHO1:GTP at the proximal side of the plasma membrane. This relieves the inhibition in MWH and it is now activated. The previously blocked dimerisation domain (DD) is now exposed and able to bind to other formins in a dominant negative manner. The sequestered formins are now unable to promote actin polymerization around the proximal edge of the cell. It is postulated that the MWH:formin complexes which form in proximity to the developing hair at the distal edge inhibit formation of secondary hairs. There is evidence in the literature that MWH is also phosphorylated by an unknown kinase but definitive proof that this is important for its activity is currently undetermined (Strutt and Warrington, 2008).
Reaction: MWH [cytosol] + RHO1:GTP [plasma membrane] → RHO1:GTP:MWH [plasma membrane]
Where:
  RHO1:GTP = complex of RHO1, GTP
  RHO1:GTP:MWH = complex of MWH, RHO1:GTP
References, PMID: 18723886, 18701542, 19576201
Follows, from another pathway: RHO1:GTP complex dissociates from RHOGEF2

Members (11): Rho1, Vang, dgo, dsh, frtz, fy, fz, in, mwh, pk, stan

Pathway: Inhibition of actin polymerization
Reactome R-DME-450728

Parent pathway: RHO1 signalling

Spatzle (SPZ) dimer binding leads to Toll (TL) receptor homodimerisation and activation.
References, PMID: 17563758, 17574020